Caption: Model for APP trafficking in Aβ production. (A) For APP to be cleaved efficiently into Aβ in the TGN, newly synthesized APP (red) at the endoplasmic reticulum (ER) first traffics along the secretory pathway via the TGN to the plasma membrane. (B) APP is then internalized via endocytosis to reach early endosomes. (C) Next, the endocytic pool of APP (purple) is recycled to the TGN, in a retromer-dependent manner, where Aβ is produced. (D) The biosynthetic pool of APP (red) in the TGN can also traffic directly to endosomes in a process mediated by the AP-4 complex (C) and retrieved back to the TGN, in a retromer-dependent manner, for Aβ production.
Paper: Amyloid precursor protein (APP) traffics from the cell surface via endosomes for amyloid β (Aβ) production in the trans-Golgi network. Regina Wai-Yan Choy, et al. Proc Natl Acad Sci U S A. 2012 Jul 24;109(30):E2077-E2082. PMC3409748, F1
Pathway figure: Model for APP trafficking in AB production
